EC 3.2.1.209: endoplasmic reticulum Man9GlcNAc2 1,2-alpha-mannosidase

Reaction catalysed:
- N(4)-(alpha-D-Man-(1->2)-alpha-D-Man-(1->2)-alpha-D-Man-(1->3)-[alpha-D-Man-(1->2)-alpha-D-Man-(1->3)-[alpha-D-Man-(1->2)-alpha-D-Man-(1->6)]-alpha-D-Man-(1->6)]-beta-D-Man-(1->4)-beta-D-GlcNAc-(1->4)-beta-D-GlcNAc)-L-asparaginyl-[protein] (N-glucan mannose isomer 9A1,2,3B1,2,3) + H2O = N(4)-(alpha-D-Man-(1->2)-alpha-D-Man-(1->2)-alpha-D-Man-(1->3)-[alpha-D-Man-(1->3)-[alpha-D-Man-(1->2)-alpha-D-Man-(1->6)]-alpha-D-Man-(1->6)]-beta-D-Man-(1->4)-beta-D-GlcNAc-(1->4)-beta-D-GlcNAc)-L-asparaginyl-[protein] (N-glucan mannose isomer 8A1,2,3B1,3) + beta-D-mannose
Comments:
- The enzyme, located in the endoplasmic reticulum, primarily trims a single alpha-1,2-linked mannose residue from Man9GlcNAc2 to produce Man8GlcNAc2 isomer 8A1,2,3B1,3 (the names of the isomers listed here are based on a nomenclature system proposed by Prien et al (pmid:19181540)).
- The removal of the single mannosyl residue occurs in all eukaryotes as part of the processing of N-glycosylated proteins, and is absolutely essential for further elongation of the outer chain of properly-folded N-glycosylated proteins in yeast.
- In addition, the enzyme is involved in glycoprotein quality control at the ER quality control compartment (ERQC), helping to target misfolded glycoproteins for degradation.
- When present at very high concentrations in the ERQC, the enzyme can trim the carbohydrate chain further to Man(5-6)GlcNAc2.
Class: Hydrolases (EC 3.-.-.-) > Glycosylases (EC 3.2.-.-) > Glycosidases, i.e. enzymes hydrolyzing O- and S-glycosyl compounds (EC 3.2.1.-)
Rhea reactions: N(4)-(alpha-D-Man-(1->2)-alpha-D-Man-(1->2)-alpha-D-Man-(1->3)-[alpha-D-Man-(1->2)-alpha-D-Man-(1->3)-[alpha-D-Man-(1->2)-alpha-D-Man-(1->6)]-alpha-D-Man-(1->6)]-beta-D-Man-(1->4)-beta-D-GlcNAc-(1->4)-beta-D-GlcNAc)-L-asparaginyl-[protein] (N-glucan mannose isomer 9A1,2,3B1,2,3) + H2O = N(4)-(alpha-D-Man-(1->2)-alpha-D-Man-(1->2)-alpha-D-Man-(1->3)-[alpha-D-Man-(1->3)-[alpha-D-Man-(1->2)-alpha-D-Man-(1->6)]-alpha-D-Man-(1->6)]-beta-D-Man-(1->4)-beta-D-GlcNAc-(1->4)-beta-D-GlcNAc)-L-asparaginyl-[protein] (N-glucan mannose isomer 8A1,2,3B1,3) + beta-D-mannose (RHEA:56004)
Cofactors recorded on its proteins: Ca(2+) (3), Mn(2+) (2), Mg(2+) (2)
Pathways recorded on its proteins:
- Protein modification; protein glycosylation (3)

Swiss-Prot proteins (3 in 2 organisms):
- Arabidopsis thaliana (Mouse-ear cress): MNS1 (Q9C512), MNS3 (Q93Y37)
- Saccharomyces cerevisiae (strain ATCC 204508 / S288c) (Baker's yeast): MNS1 (P32906)
